One subsystem of OptFlux repository model iYali4, a genome-scale metabolic model of Yarrowia lipolytica CLIB122: 7 reactions.

1. H2O transport, cytoplasm-vacuolar membrane
   H2O_H2O [cytoplasm] <=> H2O_H2O [vacuolar membrane]

2. phosphate transport, cytoplasm-vacuolar membrane
   phosphate_H3O4P [cytoplasm] <=> phosphate_H3O4P [vacuolar membrane]

3. H+ transport, cytoplasm-vacuolar membrane
   H+_p+1 [cytoplasm] <=> H+_p+1 [vacuolar membrane]

4. ATP transport, cytoplasm-vacuolar membrane
   ATP_C10H16N5O13P3 [cytoplasm] <=> ATP_C10H16N5O13P3 [vacuolar membrane]

5. ADP transport, cytoplasm-vacuolar membrane
   ADP_C10H15N5O10P2 [cytoplasm] <=> ADP_C10H15N5O10P2 [vacuolar membrane]

6. carbon dioxide transport, cytoplasm-vacuolar membrane
   carbon dioxide_CO2 [cytoplasm] <=> carbon dioxide_CO2 [vacuolar membrane]

7. 1-phosphatidyl-1D-myo-inositol 3,5-bisphosphate transport, vacuolar membrane-cytoplasm
   1-phosphatidyl-1D-myo-inositol 3,5-bisphosphate [vacuolar membrane] <=> 1-phosphatidyl-1D-myo-inositol 3,5-bisphosphate [cytoplasm]

Subsystem: Transport, vacuolar membrane